One subsystem of Feist2007_EcMetabol_flux1 (BioModels MODEL3023609334), a genome-scale metabolic model of Escherichia coli: 307 reactions and 232 genes (part 2 of 3).

107. succinatefumarate antiporter periplasm
   Succinate [cytosol] + Fumarate [periplasm] <=> Fumarate [cytosol] + Succinate [periplasm]
   Genes: dcuB or dcuC or dcuA

108. succinate transport via proton symport 2 H periplasm
   2 H [periplasm] + Succinate [periplasm] => 2 H [cytosol] + Succinate [cytosol]
   Genes: dctA

109. Citrate transport via succinate antiport periplasm
   Succinate [cytosol] + Citrate [periplasm] => Citrate [cytosol] + Succinate [periplasm]
   Genes: citT

110. Succintate transport via proton symport 3 H periplasm
   3 H [periplasm] + Succinate [periplasm] => 3 H [cytosol] + Succinate [cytosol]
   Genes: dcuB or dcuA

111. succinate transport out via proton antiport periplasm
   Succinate [cytosol] + H [periplasm] => H [cytosol] + Succinate [periplasm]

112. Tartratesuccinate antiporter periplasm
   Succinate [cytosol] + L tartrate [periplasm] <=> L tartrate [cytosol] + Succinate [periplasm]
   Genes: ttdT

113. Fumarate transport via proton symport 3 H periplasm
   Fumarate [periplasm] + 3 H [periplasm] => Fumarate [cytosol] + 3 H [cytosol]
   Genes: dcuA or dcuB or dcuC

114. sn glycerol 3 phosphocholine transport via ABC system periplasm
   ATP [cytosol] + H2O [cytosol] + sn Glycero 3 phosphocholine [periplasm] => ADP [cytosol] + sn Glycero 3 phosphocholine [cytosol] + H [cytosol] + Phosphate [cytosol]
   Genes: ugpA and ugpB and ugpC and ugpE

115. sn glycerol 3 phosphoethanolamine transport via ABC system periplasm
   ATP [cytosol] + H2O [cytosol] + sn Glycero 3 phosphoethanolamine [periplasm] => ADP [cytosol] + sn Glycero 3 phosphoethanolamine [cytosol] + H [cytosol] + Phosphate [cytosol]
   Genes: ugpA and ugpB and ugpC and ugpE

116. sn glycerol 3 phosphoglycerol transport via ABC system periplasm
   ATP [cytosol] + H2O [cytosol] + Glycerophosphoglycerol [periplasm] => ADP [cytosol] + Glycerophosphoglycerol [cytosol] + H [cytosol] + Phosphate [cytosol]
   Genes: ugpA and ugpB and ugpC and ugpE

117. sn glycerol 3 phosphoethanolamine transport via ABC system periplasm
   ATP [cytosol] + H2O [cytosol] + sn Glycero 3 phospho 1 inositol [periplasm] => ADP [cytosol] + sn Glycero 3 phospho 1 inositol [cytosol] + H [cytosol] + Phosphate [cytosol]
   Genes: ugpA and ugpB and ugpC and ugpE

118. sn glycerol 3 phosphoserine transport via ABC system periplasm
   ATP [cytosol] + H2O [cytosol] + Glycerophosphoserine [periplasm] => ADP [cytosol] + Glycerophosphoserine [cytosol] + H [cytosol] + Phosphate [cytosol]
   Genes: ugpA and ugpB and ugpC and ugpE

119. Glucose 6 phosphate transport via phosphate antiport periplasm
   2 Phosphate [cytosol] + D Glucose 6 phosphate [periplasm] => D Glucose 6 phosphate [cytosol] + 2 Phosphate [periplasm]
   Genes: uhpT

120. L galactonate transport via proton symport periplasm
   L Galactonate [periplasm] + H [periplasm] => L Galactonate [cytosol] + H [cytosol]
   Genes: lgoT

121. D galactonate transport via proton symport periplasm
   D Galactonate [periplasm] + H [periplasm] => D Galactonate [cytosol] + H [cytosol]
   Genes: dgoT

122. D galactarte transport via proton symport reversible periplasm
   D Galactarate [periplasm] + H [periplasm] <=> D Galactarate [cytosol] + H [cytosol]
   Genes: garP or gudP

123. Galactitol transport via PEPPyr PTS periplasm
   Phosphoenolpyruvate [cytosol] + Galactitol [periplasm] => Galactitol 1 phosphate [cytosol] + Pyruvate [cytosol]
   Genes: gatA and gatB and gatC and ptsH and ptsI

124. D galacturonate transport via proton symport reversible periplasm
   D Galacturonate [periplasm] + H [periplasm] <=> D Galacturonate [cytosol] + H [cytosol]
   Genes: exuT

125. D galactose transport via ABC system periplasm, EC 3.6.3.17
   ATP [cytosol] + H2O [cytosol] + D Galactose [periplasm] => ADP [cytosol] + D Galactose [cytosol] + H [cytosol] + Phosphate [cytosol]
   Genes: mglA and mglB and mglC

126. D galactose transport in via proton symport periplasm
   D Galactose [periplasm] + H [periplasm] => D Galactose [cytosol] + H [cytosol]
   Genes: galP

127. D Glucosamine 6 phosphate transport via phosphate antiport periplasm
   2 Phosphate [cytosol] + D Glucosamine 6 phosphate [periplasm] => D Glucosamine 6 phosphate [cytosol] + 2 Phosphate [periplasm]
   Genes: uhpT

128. D glucosamine transport via PEPPyr PTS periplasm
   Phosphoenolpyruvate [cytosol] + D Glucosamine [periplasm] => D Glucosamine 6 phosphate [cytosol] + Pyruvate [cytosol]
   Genes: manX and manY and manZ and ptsH and ptsI

129. D gluconate transport via proton symport reversible periplasm
   D Gluconate [periplasm] + H [periplasm] <=> D Gluconate [cytosol] + H [cytosol]
   Genes: gntP or gntU or gntT or idnT

130. D glucarate transport via proton symport reversible periplasm
   D Glucarate [periplasm] + H [periplasm] <=> D Glucarate [cytosol] + H [cytosol]
   Genes: garP or gudP

131. D glucuronate transport via proton symport reversible periplasm
   D Glucuronate [periplasm] + H [periplasm] <=> D Glucuronate [cytosol] + H [cytosol]
   Genes: kdgT or exuT

132. D glucose transport via ABC system periplasm, EC 3.6.3.17
   ATP [cytosol] + H2O [cytosol] + D Glucose [periplasm] => ADP [cytosol] + D Glucose [cytosol] + H [cytosol] + Phosphate [cytosol]
   Genes: mglA and mglB and mglC

133. D glucose transport via PEPPyr PTS periplasm
   Phosphoenolpyruvate [cytosol] + D Glucose [periplasm] => D Glucose 6 phosphate [cytosol] + Pyruvate [cytosol]
   Genes: (crr and ptsG and ptsH and ptsI) or (manX and manY and manZ and ptsH and ptsI) or (crr and malX and ptsH and ptsI)

134. D glucose transport in via proton symport periplasm
   D Glucose [periplasm] + H [periplasm] => D Glucose [cytosol] + H [cytosol]
   Genes: galP

135. L glutamine transport via ABC system periplasm, EC 3.6.3.21
   ATP [cytosol] + H2O [cytosol] + L Glutamine [periplasm] => ADP [cytosol] + L Glutamine [cytosol] + H [cytosol] + Phosphate [cytosol]
   Genes: glnH and glnP and glnQ

136. L glutamate transport via ABC system periplasm, EC 3.6.3.21
   ATP [cytosol] + H2O [cytosol] + L Glutamate [periplasm] => ADP [cytosol] + L Glutamate [cytosol] + H [cytosol] + Phosphate [cytosol]
   Genes: gltI and gltJ and gltK and gltL

137. 4 aminobutyrateglutamate antiport periplasm
   4 Aminobutanoate [cytosol] + L Glutamate [periplasm] <=> L Glutamate [cytosol] + 4 Aminobutanoate [periplasm]
   Genes: gadC

138. 4 aminobutyrate transport in via proton symport periplasm
   4 Aminobutanoate [periplasm] + H [periplasm] => 4 Aminobutanoate [cytosol] + H [cytosol]
   Genes: gabP

139. L glutamate transport via proton symport reversible periplasm
   L Glutamate [periplasm] + H [periplasm] <=> L Glutamate [cytosol] + H [cytosol]
   Genes: gltP

140. Naglutamate symport periplasm
   L Glutamate [periplasm] + Sodium [periplasm] => L Glutamate [cytosol] + Sodium [cytosol]
   Genes: gltS

141. Glyceraldehyde facilitated diffusion periplasm
   D Glyceraldehyde [periplasm] <=> D Glyceraldehyde [cytosol]
   Genes: glpF

142. Glycine betaine transport via ABC system periplasm
   ATP [cytosol] + H2O [cytosol] + Glycine betaine [periplasm] => ADP [cytosol] + Glycine betaine [cytosol] + H [cytosol] + Phosphate [cytosol]
   Genes: yehW and yehX and yehY and osmF

143. Glycine betaine transport via proton symport periplasm
   Glycine betaine [periplasm] + H [periplasm] => Glycine betaine [cytosol] + H [cytosol]
   Genes: yeaV

144. sn Glycerol 3 phosphate transport via ABC system periplasm, EC 3.6.3.20
   ATP [cytosol] + H2O [cytosol] + Glycerol 3 phosphate [periplasm] => ADP [cytosol] + Glycerol 3 phosphate [cytosol] + H [cytosol] + Phosphate [cytosol]
   Genes: ugpA and ugpB and ugpC and ugpE

145. Glycerol 3 phosphate phosphate antiporter periplasm
   Phosphate [cytosol] + Glycerol 3 phosphate [periplasm] => Glycerol 3 phosphate [cytosol] + Phosphate [periplasm]
   Genes: glpT

146. D glycerate transport via proton symport reversible periplasm
   R Glycerate [periplasm] + H [periplasm] <=> R Glycerate [cytosol] + H [cytosol]
   Genes: garP or gudP

147. glycolate transport via proton symport reversible periplasm
   Glycolate [periplasm] + H [periplasm] <=> Glycolate [cytosol] + H [cytosol]
   Genes: lldP or glcA

148. glycolate transport via sodium symport periplasm
   Glycolate [periplasm] + Sodium [periplasm] => Glycolate [cytosol] + Sodium [cytosol]
   Genes: actP

149. glycerol transport via channel periplasm
   Glycerol [cytosol] <=> Glycerol [periplasm]
   Genes: glpF (can also be spontaneous)

150. glycine transport in via proton symport periplasm
   Glycine [periplasm] + H [periplasm] => Glycine [cytosol] + H [cytosol]
   Genes: cycA or yeaV

151. glycine transport in via sodium symport periplasm
   Glycine [periplasm] + Sodium [periplasm] => Glycine [cytosol] + Sodium [cytosol]
   Genes: yaaJ

152. guanosine transport in via proton symport periplasm
   Guanosine [periplasm] + H [periplasm] => Guanosine [cytosol] + H [cytosol]
   Genes: nupG

153. guanine transport in via proton symport periplasm
   Guanine [periplasm] + H [periplasm] => Guanine [cytosol] + H [cytosol]
   Genes: xanP

154. Guanine transport via diffusion periplasm
   Guanine [periplasm] <=> Guanine [cytosol]

155. H2O transport via diffusion periplasm
   H2O [periplasm] <=> H2O [cytosol]
   Genes: aqpZ (can also be spontaneous)

156. h2s transport periplasm
   Hydrogen sulfide [cytosol] => Hydrogen sulfide [periplasm]
   Genes: none (spontaneous)

157. hydrogen transport diffusion periplasm
   H2 [periplasm] <=> H2 [cytosol]
   Genes: none (spontaneous)

158. 3 hydroxycinnamic acid transport via proton symport reversible periplasm
   3 hydroxycinnamic acid [periplasm] + H [periplasm] <=> 3 hydroxycinnamic acid [cytosol] + H [cytosol]
   Genes: mhpT

159. hexanoate transport via proton symport reversible periplasm
   H [periplasm] + Hexanoate n C60 [periplasm] <=> H [cytosol] + Hexanoate n C60 [cytosol]
   Genes: atoE

160. L histidine transport via ABC system periplasm, EC 3.6.3.21
   ATP [cytosol] + H2O [cytosol] + L Histidine [periplasm] => ADP [cytosol] + H [cytosol] + L Histidine [cytosol] + Phosphate [cytosol]
   Genes: hisJ and hisM and hisP and hisQ

161. L histidine reversible transport via proton symport periplasm
   H [periplasm] + L Histidine [periplasm] <=> H [cytosol] + L Histidine [cytosol]
   Genes: aroP

162. L homoserineserine efflux via proton symport
   L Homoserine [cytosol] + H [periplasm] => H [cytosol] + L Homoserine [periplasm]
   Genes: rhtA or rhtB

163. 3 3 hydroxyphenyl propionate transport via proton symport reversible periplasm
   3 3 hydroxy phenyl propionate [periplasm] + H [periplasm] <=> 3 3 hydroxy phenyl propionate [cytosol] + H [cytosol]
   Genes: mhpT

164. Hypoxanthine transport periplasm
   Hypoxanthine [periplasm] <=> Hypoxanthine [cytosol]

165. L idonate transport via proton symport reversible periplasm, EC 3.6.3
   H [periplasm] + L Idonate [periplasm] <=> H [cytosol] + L Idonate [cytosol]
   Genes: idnT

166. L isoleucine transport via ABC system periplasm
   ATP [cytosol] + H2O [cytosol] + L Isoleucine [periplasm] => ADP [cytosol] + H [cytosol] + L Isoleucine [cytosol] + Phosphate [cytosol]
   Genes: livF and livG and livH and livJ and livM

167. L isoleucine reversible transport via proton symport periplasm
   H [periplasm] + L Isoleucine [periplasm] <=> H [cytosol] + L Isoleucine [cytosol]
   Genes: brnQ

168. Namyo inositol symporter periplasm
   myo Inositol [periplasm] + Sodium [periplasm] => myo Inositol [cytosol] + Sodium [cytosol]
   Genes: yidK

169. inosine transport in via proton symport periplasm
   H [periplasm] + Inosine [periplasm] => H [cytosol] + Inosine [cytosol]
   Genes: nupG

170. inosine transport in via proton symport reversible periplasm
   H [periplasm] + Inosine [periplasm] <=> H [cytosol] + Inosine [cytosol]
   Genes: xapB

171. isethionate transport via ABC system periplasm
   ATP [cytosol] + H2O [cytosol] + Isethionic acid [periplasm] => ADP [cytosol] + H [cytosol] + Isethionic acid [cytosol] + Phosphate [cytosol]
   Genes: (tauA and tauB and tauC) or (ssuA and ssuB and ssuC)

172. KDO 2 lipid IV A transport via ABC system periplasm
   ATP [cytosol] + H2O [cytosol] + KDO 2 lipid IV A [cytosol] => ADP [cytosol] + H [cytosol] + Phosphate [cytosol] + KDO 2 lipid IV A [periplasm]
   Genes: msbA

173. L leucine transport via ABC system periplasm
   ATP [cytosol] + H2O [cytosol] + L Leucine [periplasm] => ADP [cytosol] + H [cytosol] + L Leucine [cytosol] + Phosphate [cytosol]
   Genes: (livF and livG and livH and livJ and livM) or (livF and livG and livH and livK and livM)

174. L leucine reversible transport via proton symport periplasm
   H [periplasm] + L Leucine [periplasm] <=> H [cytosol] + L Leucine [cytosol]
   Genes: brnQ

175. L Lyxose transport via proton symport periplasm
   H [periplasm] + L Lyxose [periplasm] => H [cytosol] + L Lyxose [cytosol]
   Genes: rhaT

176. L lactate reversible transport via proton symport periplasm
   H [periplasm] + L Lactate [periplasm] <=> H [cytosol] + L Lactate [cytosol]
   Genes: lldP or glcA

177. D Malate transport via proton symport 2 H periplasm
   2 H [periplasm] + D Malate [periplasm] => 2 H [cytosol] + D Malate [cytosol]
   Genes: dctA

178. maltohexaose transport via ABC system periplasm
   ATP [cytosol] + H2O [cytosol] + Maltohexaose [periplasm] => ADP [cytosol] + H [cytosol] + Maltohexaose [cytosol] + Phosphate [cytosol]
   Genes: malE and malF and malG and malK

179. maltopentaose transport via ABC system periplasm
   ATP [cytosol] + H2O [cytosol] + Maltopentaose [periplasm] => ADP [cytosol] + H [cytosol] + Maltopentaose [cytosol] + Phosphate [cytosol]
   Genes: malE and malF and malG and malK

180. Maltotriose transport via ABC system periplasm, EC 3.6.3
   ATP [cytosol] + H2O [cytosol] + Maltotriose [periplasm] => ADP [cytosol] + H [cytosol] + Maltotriose [cytosol] + Phosphate [cytosol]
   Genes: malE and malF and malG and malK

181. maltotetraose transport via ABC system periplasm, EC 3.6.3
   ATP [cytosol] + H2O [cytosol] + Maltotetraose [periplasm] => ADP [cytosol] + H [cytosol] + Maltotetraose [cytosol] + Phosphate [cytosol]
   Genes: malE and malF and malG and malK

182. maltose transport via ABC system periplasm, EC 3.6.3.19
   ATP [cytosol] + H2O [cytosol] + Maltose [periplasm] => ADP [cytosol] + H [cytosol] + Maltose [cytosol] + Phosphate [cytosol]
   Genes: malE and malF and malG and malK

183. maltose transport via PEPPyr PTS periplasm
   Phosphoenolpyruvate [cytosol] + Maltose [periplasm] => Maltose 6 phosphate [cytosol] + Pyruvate [cytosol]
   Genes: crr and malX and ptsH and ptsI

184. Malate transport via proton symport 2 H periplasm
   2 H [periplasm] + L Malate [periplasm] => 2 H [cytosol] + L Malate [cytosol]
   Genes: dctA

185. Malate transport via proton symport 3 H periplasm
   3 H [periplasm] + L Malate [periplasm] => 3 H [cytosol] + L Malate [cytosol]
   Genes: dcuB or dcuA

186. Mannose 6 phosphate transport via phosphate antiport periplasm
   2 Phosphate [cytosol] + D Mannose 6 phosphate [periplasm] => D Mannose 6 phosphate [cytosol] + 2 Phosphate [periplasm]
   Genes: uhpT

187. 2 O alpha mannosyl D glycerate transport via PEPPyr PTS periplasm
   Phosphoenolpyruvate [cytosol] + 2 alpha D Mannosyl D glycerate [periplasm] => 2 alpha D Mannosyl 6 phosphate D glycerate [cytosol] + Pyruvate [cytosol]
   Genes: mngA and ptsH and ptsI

188. D mannose transport via PEPPyr PTS periplasm
   Phosphoenolpyruvate [cytosol] + D Mannose [periplasm] => D Mannose 6 phosphate [cytosol] + Pyruvate [cytosol]
   Genes: manX and manY and manZ and ptsH and ptsI

189. D methionine transport via ABC system periplasm
   ATP [cytosol] + H2O [cytosol] + D Methionine [periplasm] => ADP [cytosol] + H [cytosol] + D Methionine [cytosol] + Phosphate [cytosol]
   Genes: metI and metN and metQ

190. L methionine S oxide transport via ABC system periplasm
   ATP [cytosol] + H2O [cytosol] + L Methionine Sulfoxide [periplasm] => ADP [cytosol] + H [cytosol] + L Methionine Sulfoxide [cytosol] + Phosphate [cytosol]

191. L methionine R oxide transport via ABC system periplasm
   ATP [cytosol] + H2O [cytosol] + L methionine R sulfoxide [periplasm] => ADP [cytosol] + H [cytosol] + L methionine R sulfoxide [cytosol] + Phosphate [cytosol]

192. L methionine transport via ABC system periplasm
   ATP [cytosol] + H2O [cytosol] + L Methionine [periplasm] => ADP [cytosol] + H [cytosol] + L Methionine [cytosol] + Phosphate [cytosol]
   Genes: metI and metN and metQ

193. S methylmethionine permease periplasm
   H [periplasm] + S Methyl L methionine [periplasm] => H [cytosol] + S Methyl L methionine [cytosol]
   Genes: mmuP

194. mannitol transport via PEPPyr PTS periplasm
   Phosphoenolpyruvate [cytosol] + D Mannitol [periplasm] => D Mannitol 1 phosphate [cytosol] + Pyruvate [cytosol]
   Genes: mtlA and ptsH and ptsI

195. manganese Mn2 transport in via proton symport periplasm
   H [periplasm] + Mn2 [periplasm] => H [cytosol] + Mn2 [cytosol]
   Genes: mntH

196. methanesulfonate transport via ABC system periplasm
   ATP [cytosol] + H2O [cytosol] + methanesulfonate [periplasm] => ADP [cytosol] + H [cytosol] + methanesulfonate [cytosol] + Phosphate [cytosol]
   Genes: ssuA and ssuB and ssuC

197. Nicotinic acid uptake periplasm
   Nicotinate [periplasm] => Nicotinate [cytosol]

198. NMN permease periplasm
   NMN [periplasm] => NMN [cytosol]
   Genes: pnuC

199. NMN transport via NMN glycohydrolase periplasm, EC 3.2.2.14
   H2O [cytosol] + NMN [periplasm] => H [cytosol] + Nicotinamide [cytosol] + alpha D Ribose 5 phosphate [cytosol]

200. Orotate transport via proton symport 2 H periplasm
   2 H [periplasm] + Orotate [periplasm] => 2 H [cytosol] + Orotate [cytosol]
   Genes: dctA

201. phosphatidate transport via ABC system n C120 periplasm
   ATP [cytosol] + H2O [cytosol] + 1 2 didodecanoyl sn glycerol 3 phosphate [cytosol] => ADP [cytosol] + H [cytosol] + Phosphate [cytosol] + 1 2 didodecanoyl sn glycerol 3 phosphate [periplasm]
   Genes: msbA

202. phosphatidate transport via ABC system n C140 periplasm
   ATP [cytosol] + H2O [cytosol] + 1 2 ditetradecanoyl sn glycerol 3 phosphate [cytosol] => ADP [cytosol] + H [cytosol] + Phosphate [cytosol] + 1 2 ditetradecanoyl sn glycerol 3 phosphate [periplasm]
   Genes: msbA

203. phosphatidate transport via ABC system n C141 periplasm
   ATP [cytosol] + H2O [cytosol] + 1 2 ditetradec 7 enoyl sn glycerol 3 phosphate [cytosol] => ADP [cytosol] + H [cytosol] + Phosphate [cytosol] + 1 2 ditetradec 7 enoyl sn glycerol 3 phosphate [periplasm]
   Genes: msbA

204. phosphatidate transport via ABC system n C160 periplasm
   ATP [cytosol] + H2O [cytosol] + 1 2 dihexadecanoyl sn glycerol 3 phosphate [cytosol] => ADP [cytosol] + H [cytosol] + Phosphate [cytosol] + 1 2 dihexadecanoyl sn glycerol 3 phosphate [periplasm]
   Genes: msbA

205. phosphatidate transport via ABC system n C161 periplasm
   ATP [cytosol] + H2O [cytosol] + 1 2 dihexadec 9 enoyl sn glycerol 3 phosphate [cytosol] => ADP [cytosol] + H [cytosol] + Phosphate [cytosol] + 1 2 dihexadec 9 enoyl sn glycerol 3 phosphate [periplasm]
   Genes: msbA

206. phosphatidate transport via ABC system n C180 periplasm
   ATP [cytosol] + H2O [cytosol] + 1 2 dioctadecanoyl sn glycerol 3 phosphate [cytosol] => ADP [cytosol] + H [cytosol] + Phosphate [cytosol] + 1 2 dioctadecanoyl sn glycerol 3 phosphate [periplasm]
   Genes: msbA

207. phosphatidate transport via ABC system n C181 periplasm
   ATP [cytosol] + H2O [cytosol] + 1 2 dioctadec 11 enoyl sn glycerol 3 phosphate [cytosol] => ADP [cytosol] + H [cytosol] + Phosphate [cytosol] + 1 2 dioctadec 11 enoyl sn glycerol 3 phosphate [periplasm]
   Genes: msbA

208. phenylacetaldehyde reversible transport via proton symport periplasm
   H [periplasm] + Phenylacetaldehyde [periplasm] <=> H [cytosol] + Phenylacetaldehyde [cytosol]

209. phosphatidylethanolamine transport via ABC system n C120 periplasm
   ATP [cytosol] + H2O [cytosol] + phosphatidylethanolamine didodecanoyl n C120 [cytosol] => ADP [cytosol] + H [cytosol] + Phosphate [cytosol] + phosphatidylethanolamine didodecanoyl n C120 [periplasm]
   Genes: msbA

210. phosphatidylethanolamine transport via ABC system n C140 periplasm
   ATP [cytosol] + H2O [cytosol] + phosphatidylethanolamine ditetradecanoyl n C140 [cytosol] => ADP [cytosol] + H [cytosol] + Phosphate [cytosol] + phosphatidylethanolamine ditetradecanoyl n C140 [periplasm]
   Genes: msbA

Subsystem: Transport  Inner Membrane